MNXR150934: reaction in the MetaNetX namespace

Reaction: Lipoteichoic acid = Glycerophosphoglycoglycerolipid
Not balanced or not checked.

The same reaction in each source database:
- KEGG R10864: Glycerophosphoglycoglycerolipid <=> Lipoteichoic acid
